NCW1 (SGD:S000007524)
GO-CAM causal activity model. Organism: Saccharomyces cerevisiae S288C.

Annotated activities:
- NCW1 has no recorded molecular function [GO_REF:0000015]
- NCW1 has no recorded biological process [GO_REF:0000015]
Other statements:
- NCW1 (located in cytoplasm) [PMID 14562095]
- NCW1 (located in endoplasmic reticulum) [PMID 14562095]